Candidate Homo sapiens genes, from OCR of the figure and alias matching: APCS, IL6, TLR2, TH, AHR, FRK

Caption: Overview of direct and indirect pro-allergenic immune responses to anti-ulcer drugs (AUD). a, f With regards to oral allergens, the gastric pH elevation by AUDs, most dominantly by proton-pump inhibitors (PPI) and H2 receptor antagonists (H2RA), leads to reduced pepsin activation and impaired food antigen degradation, enabling persistence of ingested epitopes and their uptake in the intestines–,,. This leads to formation of antigen-specifc IgE and promotion of a Th2 type dominated immune milieu resulting in eosinophilic inflammation and allergic symptoms,,. b–e With regards to directly AUD-associated innate and adjuvant immune effects, PPIs can (b) induce AhR-mediated mast cell activation synergizing with IgE-FcɛRI signaling and resulting in mediator release and enhanced CD63 expression via the S1P pathway; both mechanisms result in allergic symptoms manifestation; (c) H2RAs stimulate the release of Th2 cytokines from both monocyte and Th2 cells leading to a B-cell isotype switch resulting in IgG1 (mice) and IgE production (humans, mice); (d) Further, H2RAs promote an increase in Th2 cytokine releasing iNKT cells, particularly when co-exposed to lipid antigens, and increase in CD1d+ DCs via TLR2 activation; (e) Sucralfate, an aluminum compound, can induce IL-4 release from DCs along with IL-5, and caspase-dependent IL-1β secretion from monocytes promoting an isotype switch in B-cells into IgE production; f The resulting disturbance of gut microbiota composition,, additionally supports a pro-allergic Th2 milieu and enhances allergic symptoms
Paper: Country-wide medical records infer increased allergy risk of gastric acid inhibition. Galateja Jordakieva, et al. Nat Commun. 2019;10:3298. PMC6667461, Fig. 1
Pathway figure: Overview of direct and indirect pro-allergenic immune responses to anti-ulcer drugs (AUD)
